MNXR179926: Bc12

Reaction: C00073_biomass (MNXM496845) + elongator tRNAMet (MNXM90882) = L-Methionyl-tRNA (MNXM741324)
Not balanced or not checked.

The same reaction in each source database:
- ModelSEED rxn31611 (Bc12): L-Methionyl-tRNA = tRNA(Met) + C00073_biomass
